Cldn12 (MGI:MGI:1929288)
GO-CAM causal activity model. Organism: Mus musculus.

Other statements:
- Cldn12 (located in cell periphery) [direct assay: PMID 19416898]
- Cldn12 (located in lateral plasma membrane (part of epithelial cell; part of colon)) [direct assay: PMID 16651389]
- Cldn12 (located in lateral plasma membrane (part of epithelial cell; part of ileum)) [direct assay: PMID 16651389]
- Cldn12 (located in lateral plasma membrane (part of jejunum; part of epithelial cell)) [direct assay: PMID 16651389]